# T-box(Asn) regulon

Organism: Clostridium novyi NT
Source: RegPrecise 3
Regulator type: RNA regulatory element
Size: 1 genes in 1 operons
Method: comparative genomics reconstruction; positions are relative to the first gene's start codon

Regulated operons:
- asnS. Element: TAAAGATTATGAAGA... at -315 (score 104.5). Genes: asnS (NT01CX_1233): Asparaginyl-tRNA synthetase (EC 6.1.1.22).

Biological process: Amino acid metabolism
Effector: Asn-tRNA
Regulator family: RF00230
Regulog: T-box(Asn) - Clostridiaceae
